Pathway figure: Inhibition of Glutamine Uptake Resensitizes Paclitaxel Resistance in SKOV3-TR Ovarian Cancer Cell via mTORC1/S6K Signaling Pathway
Paper: Inhibition of Glutamine Uptake Resensitizes Paclitaxel Resistance in SKOV3-TR Ovarian Cancer Cell via mTORC1/S6K Signaling Pathway. Gyeongmi Kim, et al. Int J Mol Sci. 2022 Aug;23(15):8761. PMC9369036, F6

Caption: Schematic depiction of the resensitization mechanism for paclitaxel in SKOV3-TR via the inhibition of glutamine uptake and mTORC1/S6K signaling. In SKOV3-TR cells, inhibition of the glutamine transporter and mTORC1/S6K signaling by V-9302 and PF-4708671 resensitized the paclitaxel resistance, respectively, which regulated the Mcl-1 level and phosphorylation of Bcl-2. The cassettes represent cells, and the gray barrier is the cell membrane. PTX, paclitaxel.
